L-balenine (cpd23284) in ModelSEED biochemistry

formula C10H16N4O3, charge 0, mass 240.0; SMILES Cn1cnc(C[C@H](NC(=O)CC[NH3+])C(=O)[O-])c1; InChIKey SLRNWACWRVGMKD-QMMMGPOBSA-N

Synonyms: Nbeta-alanyl-1-methyl-histidine; beta-alanyl-Ntau-methy histidine; beta-alanyl-Ntau-methyl histidine; cetasine; isoanserine; ophidine

MetaCyc CPD-12186

Formed in:
- H2O [inside] + ATP [inside] + L-balenine [outside] => ADP [inside] + Phosphate [inside] + H+ [inside] + L-balenine [inside] (rxn18636, EC 3.6.3.23)